Polypropylenes (part 2 of 2)
Danio rerio, Comparative Toxicogenomics Database, MeSH D011126

- [[Cadmium co-treated with [Polypropylenes results in increased abundance of Microplastics]] affects metabolic process] which results in increased abundance of Ouabain, in Intestines (PMID 39288879)
- [[Cadmium co-treated with [Polypropylenes results in increased abundance of Microplastics]] affects metabolic process] which results in increased abundance of palmitoleic acid, in Intestines (PMID 39288879)
- [[Cadmium co-treated with [Polypropylenes results in increased abundance of Microplastics]] affects metabolic process] which results in increased abundance of prostaglandin B1, in Intestines (PMID 39288879)
- [[Cadmium co-treated with [Polypropylenes results in increased abundance of Microplastics]] affects metabolic process] which results in increased abundance of prostaglandin G2, in Intestines (PMID 39288879)
- [[Cadmium co-treated with [Polypropylenes results in increased abundance of Microplastics]] affects metabolic process] which results in increased abundance of S-Adenosylhomocysteine, in Intestines (PMID 39288879)
- [[Cadmium co-treated with [Polypropylenes results in increased abundance of Microplastics]] affects metabolic process] which results in increased abundance of sepiapterin, in Intestines (PMID 39288879)
- [[Cadmium co-treated with [Polypropylenes results in increased abundance of Microplastics]] affects metabolic process] which results in increased abundance of Spermidine, in Intestines (PMID 39288879)
- [[Cadmium co-treated with [Polypropylenes results in increased abundance of Microplastics]] affects metabolic process] which results in increased abundance of suberic acid, in Intestines (PMID 39288879)
- [[Cadmium co-treated with [Polypropylenes results in increased abundance of Microplastics]] affects metabolic process] which results in increased abundance of tetrahydrocorticosterone, in Intestines (PMID 39288879)
- [[Cadmium co-treated with [Polypropylenes results in increased abundance of Microplastics]] affects metabolic process] which results in increased abundance of valerophenone, in Intestines (PMID 39288879)
- [[Cadmium co-treated with [Polypropylenes results in increased abundance of Microplastics]] affects metabolic process] which results in increased abundance of verrucarol, in Intestines (PMID 39288879)
- [Polypropylenes results in increased abundance of Microplastics] which affects metabolic process, in Intestines (PMID 39288879)
- [[Polypropylenes results in increased abundance of Microplastics] which affects metabolic process] which results in decreased abundance of 16-hydroxypalmitic acid, in Intestines (PMID 39288879)
- [[Polypropylenes results in increased abundance of Microplastics] which affects metabolic process] which results in decreased abundance of 2-Aminoadipic Acid, in Intestines (PMID 39288879)
- [[Polypropylenes results in increased abundance of Microplastics] which affects metabolic process] which results in decreased abundance of 2-pyrrolecarboxylic acid, in Intestines (PMID 39288879)
- [[Polypropylenes results in increased abundance of Microplastics] which affects metabolic process] which results in decreased abundance of 4-hydroxybutyric acid, in Intestines (PMID 39288879)
- [[Polypropylenes results in increased abundance of Microplastics] which affects metabolic process] which results in decreased abundance of 4-hydroxyisoleucine, in Intestines (PMID 39288879)
- [[Polypropylenes results in increased abundance of Microplastics] which affects metabolic process] which results in decreased abundance of 6-methylquinoline, in Intestines (PMID 39288879)
- [[Polypropylenes results in increased abundance of Microplastics] which affects metabolic process] which results in decreased abundance of 7-ketolithocholic acid, in Intestines (PMID 39288879)
- [[Polypropylenes results in increased abundance of Microplastics] which affects metabolic process] which results in decreased abundance of aceglutamide, in Intestines (PMID 39288879)
- [[Polypropylenes results in increased abundance of Microplastics] which affects metabolic process] which results in decreased abundance of acetoacetic acid, in Intestines (PMID 39288879)
- [[Polypropylenes results in increased abundance of Microplastics] which affects metabolic process] which results in decreased abundance of Acetylcarnitine, in Intestines (PMID 39288879)
- [[Polypropylenes results in increased abundance of Microplastics] which affects metabolic process] which results in decreased abundance of Adenosine Monophosphate, in Intestines (PMID 39288879)
- [[Polypropylenes results in increased abundance of Microplastics] which affects metabolic process] which results in decreased abundance of Cholecalciferol, in Intestines (PMID 39288879)
- [[Polypropylenes results in increased abundance of Microplastics] which affects metabolic process] which results in decreased abundance of Citrulline, in Intestines (PMID 39288879)
- [[Polypropylenes results in increased abundance of Microplastics] which affects metabolic process] which results in decreased abundance of Cytidine Monophosphate N-Acetylneuraminic Acid, in Intestines (PMID 39288879)
- [[Polypropylenes results in increased abundance of Microplastics] which affects metabolic process] which results in decreased abundance of Dehydroepiandrosterone, in Intestines (PMID 39288879)
- [[Polypropylenes results in increased abundance of Microplastics] which affects metabolic process] which results in decreased abundance of D-ribono-1,4-lactone, in Intestines (PMID 39288879)
- [[Polypropylenes results in increased abundance of Microplastics] which affects metabolic process] which results in decreased abundance of Flavin Mononucleotide, in Intestines (PMID 39288879)
- [[Polypropylenes results in increased abundance of Microplastics] which affects metabolic process] which results in decreased abundance of fructose-6-phosphate, in Intestines (PMID 39288879)
- [[Polypropylenes results in increased abundance of Microplastics] which affects metabolic process] which results in decreased abundance of fumaric acid, in Intestines (PMID 39288879)
- [[Polypropylenes results in increased abundance of Microplastics] which affects metabolic process] which results in decreased abundance of gallocatechol, in Intestines (PMID 39288879)
- [[Polypropylenes results in increased abundance of Microplastics] which affects metabolic process] which results in decreased abundance of gamma-Aminobutyric Acid, in Intestines (PMID 39288879)
- [[Polypropylenes results in increased abundance of Microplastics] which affects metabolic process] which results in decreased abundance of gluconic acid, in Intestines (PMID 39288879)
- [[Polypropylenes results in increased abundance of Microplastics] which affects metabolic process] which results in decreased abundance of Glutamic Acid, in Intestines (PMID 39288879)
- [[Polypropylenes results in increased abundance of Microplastics] which affects metabolic process] which results in decreased abundance of glutamyl-glutamic acid, in Intestines (PMID 39288879)
- [[Polypropylenes results in increased abundance of Microplastics] which affects metabolic process] which results in decreased abundance of Glutathione Disulfide, in Intestines (PMID 39288879)
- [[Polypropylenes results in increased abundance of Microplastics] which affects metabolic process] which results in decreased abundance of hexanoylcarnitine, in Intestines (PMID 39288879)
- [[Polypropylenes results in increased abundance of Microplastics] which affects metabolic process] which results in decreased abundance of indole, in Intestines (PMID 39288879)
- [[Polypropylenes results in increased abundance of Microplastics] which affects metabolic process] which results in decreased abundance of Levodopa, in Intestines (PMID 39288879)
- [[Polypropylenes results in increased abundance of Microplastics] which affects metabolic process] which results in decreased abundance of Lysine, in Intestines (PMID 39288879)
- [[Polypropylenes results in increased abundance of Microplastics] which affects metabolic process] which results in decreased abundance of malic acid, in Intestines (PMID 39288879)
- [[Polypropylenes results in increased abundance of Microplastics] which affects metabolic process] which results in decreased abundance of methionine methyl ester, in Intestines (PMID 39288879)
- [[Polypropylenes results in increased abundance of Microplastics] which affects metabolic process] which results in decreased abundance of N-acetylalanine, in Intestines (PMID 39288879)
- [[Polypropylenes results in increased abundance of Microplastics] which affects metabolic process] which results in decreased abundance of N-acetylhistidine, in Intestines (PMID 39288879)
- [[Polypropylenes results in increased abundance of Microplastics] which affects metabolic process] which results in decreased abundance of N-acetylphenylalanine, in Intestines (PMID 39288879)
- [[Polypropylenes results in increased abundance of Microplastics] which affects metabolic process] which results in decreased abundance of Niacin, in Intestines (PMID 39288879)
- [[Polypropylenes results in increased abundance of Microplastics] which affects metabolic process] which results in decreased abundance of N-lactoyl-phenylalanine, in Intestines (PMID 39288879)
- [[Polypropylenes results in increased abundance of Microplastics] which affects metabolic process] which results in decreased abundance of norbuprenorphine, in Intestines (PMID 39288879)
- [[Polypropylenes results in increased abundance of Microplastics] which affects metabolic process] which results in decreased abundance of octopine, in Intestines (PMID 39288879)
- [[Polypropylenes results in increased abundance of Microplastics] which affects metabolic process] which results in decreased abundance of Ornithine, in Intestines (PMID 39288879)
- [[Polypropylenes results in increased abundance of Microplastics] which affects metabolic process] which results in decreased abundance of Pantothenic Acid, in Intestines (PMID 39288879)
- [[Polypropylenes results in increased abundance of Microplastics] which affects metabolic process] which results in decreased abundance of phenylalanylphenylalanine, in Intestines (PMID 39288879)
- [[Polypropylenes results in increased abundance of Microplastics] which affects metabolic process] which results in decreased abundance of prolylleucine, in Intestines (PMID 39288879)
- [[Polypropylenes results in increased abundance of Microplastics] which affects metabolic process] which results in decreased abundance of Prostaglandin D2, in Intestines (PMID 39288879)
- [[Polypropylenes results in increased abundance of Microplastics] which affects metabolic process] which results in decreased abundance of sedoheptulose 7-phosphate, in Intestines (PMID 39288879)
- [[Polypropylenes results in increased abundance of Microplastics] which affects metabolic process] which results in decreased abundance of Sodium Cholate, in Intestines (PMID 39288879)
- [[Polypropylenes results in increased abundance of Microplastics] which affects metabolic process] which results in decreased abundance of Succinic Acid, in Intestines (PMID 39288879)
- [[Polypropylenes results in increased abundance of Microplastics] which affects metabolic process] which results in decreased abundance of Taurocholic Acid, in Intestines (PMID 39288879)
- [[Polypropylenes results in increased abundance of Microplastics] which affects metabolic process] which results in decreased abundance of Taurodeoxycholic Acid, in Intestines (PMID 39288879)
- [[Polypropylenes results in increased abundance of Microplastics] which affects metabolic process] which results in decreased abundance of Threonine, in Intestines (PMID 39288879)
- [[Polypropylenes results in increased abundance of Microplastics] which affects metabolic process] which results in decreased abundance of Tryptophan, in Intestines (PMID 39288879)
- [[Polypropylenes results in increased abundance of Microplastics] which affects metabolic process] which results in decreased abundance of Uric Acid, in Intestines (PMID 39288879)
- [[Polypropylenes results in increased abundance of Microplastics] which affects metabolic process] which results in decreased abundance of veratraldehyde, in Intestines (PMID 39288879)
- [[Polypropylenes results in increased abundance of Microplastics] which affects metabolic process] which results in decreased abundance of xanthosine, in Intestines (PMID 39288879)
- [[Polypropylenes results in increased abundance of Microplastics] which affects metabolic process] which results in increased abundance of 6-pentylpyrone, in Intestines (PMID 39288879)
- [[Polypropylenes results in increased abundance of Microplastics] which affects metabolic process] which results in increased abundance of acetophenone, in Intestines (PMID 39288879)
- [[Polypropylenes results in increased abundance of Microplastics] which affects metabolic process] which results in increased abundance of benzylideneacetone, in Intestines (PMID 39288879)
- [[Polypropylenes results in increased abundance of Microplastics] which affects metabolic process] which results in increased abundance of Caprolactam, in Intestines (PMID 39288879)
- [[Polypropylenes results in increased abundance of Microplastics] which affects metabolic process] which results in increased abundance of carvone, in Intestines (PMID 39288879)
- [[Polypropylenes results in increased abundance of Microplastics] which affects metabolic process] which results in increased abundance of Estradiol, in Intestines (PMID 39288879)
- [[Polypropylenes results in increased abundance of Microplastics] which affects metabolic process] which results in increased abundance of gingerol, in Intestines (PMID 39288879)
- [[Polypropylenes results in increased abundance of Microplastics] which affects metabolic process] which results in increased abundance of Methenolone, in Intestines (PMID 39288879)
- [[Polypropylenes results in increased abundance of Microplastics] which affects metabolic process] which results in increased abundance of Neopterin, in Intestines (PMID 39288879)
- [[Polypropylenes results in increased abundance of Microplastics] which affects metabolic process] which results in increased abundance of N-oleoyldopamine, in Intestines (PMID 39288879)
- [[Polypropylenes results in increased abundance of Microplastics] which affects metabolic process] which results in increased abundance of Ouabain, in Intestines (PMID 39288879)
- [[Polypropylenes results in increased abundance of Microplastics] which affects metabolic process] which results in increased abundance of prostaglandin G2, in Intestines (PMID 39288879)
- [[Polypropylenes results in increased abundance of Microplastics] which affects metabolic process] which results in increased abundance of Spermidine, in Intestines (PMID 39288879)
- [[Polypropylenes results in increased abundance of Microplastics] which affects metabolic process] which results in increased abundance of valerophenone, in Intestines (PMID 39288879)
- [[Polypropylenes results in increased abundance of Microplastics] which affects metabolic process] which results in increased abundance of verrucarol, in Intestines (PMID 39288879)
- [Cadmium co-treated with [Polypropylenes results in increased abundance of Microplastics]] results in increased superoxide dismutase activity, in Intestines (PMID 39288879)
